gap43 (ZFIN:ZDB-GENE-990415-87)
Organism: Danio rerio
Type: Gene Ontology causal activity model

Annotated activities:
- gap43 acts causally upstream of or within tissue regeneration [expression pattern: PMID 16205622]
- gap43 acts causally upstream of or within axon regeneration [mutant phenotype: PMID 25751153]